Naled
Homo sapiens, Comparative Toxicogenomics Database, MeSH D009267

Naled affects the expression of mRNA:
- ACVR1B, ACVRL1, ADA2, ADGRG1, ADRM1, AGPAT5, AGTPBP1, AGTR1, AMPD2, ANK3, ANTXR1, APOL1, ARAP1, ARC, ARL16, ARL4A, ARMCX2, ARSB, ASS1, ATG14, B3GNT7, BAG1, BAG3, BASP1, BCL3, BEAN1, BHLHE40, BLMH, C12orf75, C1QB, C1QC, C1S, CAPN6, CASP4, CBX2, CCDC112, CCDC80, CD4, CD47, CEBPD, CFB, CHI3L1, CHML, CISD3, CITED2, CKAP4, CMKLR1, COL5A1, COL6A2, COL7A1, CPT1A, CSF2RB, CSF3R, CTSS, CXCL16, CYBB, CYP1A1, CYP26A1, DAB2IP, DCK, DCLRE1A, DDR2, DENND1A, DENND2D, DEPDC7, DEPP1, DGLUCY, DISC1, DNAJB1, DTX3L, ECE1, EFHD1, ELOVL7, ERAP1, ERRFI1, ETV7, FADS1, FADS2, FAM110A, FAM174B, FAM20A, FBLN5, FBXO2, FGF2, FJX1, FKBP14, FOXO4, FRRS1, FTL, FTLP2, FURIN, GABARAPL1, GALNT2, GALNT6, GBP1, GCLC, GCLM, GLDN, GLIPR1, GPAT3, GPNMB, GPR180, GPX1P1, GPX8, GRAMD2B, GSDME, GSR, H2BC14, HAS3, HCK, HELB, HES1, HLA-A, HLA-B, HLA-F, HMOX1, HSD3B7, HSPA14, HSPA6, IFI6, IKZF2, IL13RA1, IL4I1, IL4R, ING1, INSIG1, INTU, ITGAM, ITGB2, ITGB4, JADE2, JAM2, KAZALD1, KCMF1, KCNK12, KCTD9, KDELR3, KIRREL1, KLF6, KLHL15, LDLR, LILRB4, LIMK2, LINC00456, LINC01792, LINC02757, LIPG, LITAF, LMAN1, LVRN (PMID 40434365)
- MACO1, MAGED1, MFSD2A, MGLL, MLXIP, MME, MMP14, MMP2, MMP9, MOV10, MPP7, MSMO1, MTG1, MTMR2, MTX1LP, MXD4, MYCL, NAGLU, NEK3, NES, NEURL1, NFIX, NNMT, NOA1, NOTUM, NQO1, OAS3, ODC1, CIMAP1B, OGT, OLFML2B, PANX2, PAPPA2, PARP10, PCGF5, PCNX2, PEG3, PHF7, PHGDH, PHLDB2, PI3, PIGH, PIK3IP1, PLA2G7, PLAA, PLAAT4, PLCB2, PLPP3, PMS2P3, POGLUT1, POGLUT3, PPM1D, PPP1R15A, PREX1, PRR15, PRXL2A, PSG6, PSMC1, PSMD13, PTGR1, PTPRU, PYCR1, QPRT, RAB3IL1, RAE1, RASGRF1, RASSF4, RCOR2, RNF213, ROGDI, RP9P, RSPO3, S100A9, SAMSN1, SBDSP1, SCD, SDAD1P1, SEPTIN3, SERPINA1, SERPINE2, SERTAD1, SH3GLB2, SH3TC2, SHANK2, SIRPA, SLAMF8, SLC12A8, SLC22A11, SLC39A8, SLC3A2, SLC5A6, SLC6A2, SLC6A8, SLC7A7, SMARCA1, SNAPC5, SNHG5, SOCS3, SQLE, SQSTM1, STAT2, STAT3, STAT5B, STEAP3, STEAP4, STK17A, STK17B, STOM, SVEP1, SYNPO, SYNPO2L, TAF7, TAPBP, TCIRG1, TFDP2, TGFBI, THRA, THSD4, TIMP2, TLR2, TNC, TNFAIP2, TNFRSF10D, TNFRSF11A, TNFSF10, TNS1, TRIM22, TRPV6, TSPAN33, TTC39C, TTYH3, TXNRD1, UPP1, UQCC3, USP39, VARS1, VWCE, WNT7A, YWHAH, ZBED5, ZNF529, ZNF562, ZSCAN4 (PMID 40434365)

Naled results in decreased activity of protein:
- ACHE (PMID 21251949)
- APEH (PMID 15888665)

Naled metabolite results in decreased activity of protein:
- ACHE (PMID 30625376)

Effects on cell and tissue processes:
- Naled results in increased cellular response to DNA damage stimulus, in HCT116 Cells (PMID 19591892)
- Naled results in increased positive regulation of cell death, in Trophoblasts, Cells, Cultured (PMID 40434365)
